Automatic matches of the figure's words to Homo sapiens gene names (unchecked): MTOR, EIF4E, GAL, TSC2, IRS1, CD19, CD37, PTEN, MYC, RBL2, BAD, MEI1, MDM2

Caption: Diagram of PI3K–AKT signaling pathway. Red nodes indicate genes associated with improved inflammation in Flemingia philippinensis
Paper: Based on Network Pharmacology and Molecular Docking, the Active Components, Targets, and Mechanisms of Flemingia philippinensis in Improving Inflammation Were Excavated. Dongying Zhang, et al. Nutrients. 2024 Jun;16(12). PMC11206888, F7
Pathway figure: Diagram of PI3K–AKT signaling pathway
